B9d1 (MGI:MGI:1351471)
Organism: Mus musculus
Type: Gene Ontology causal activity model

Annotated activities:
- B9d1 acts causally upstream of or within vasculature development [mutant phenotype: PMID 22179047]
- B9d1 acts causally upstream of or within cilium assembly (occurs in fibroblast) [mutant phenotype: PMID 22179047]
- B9d1 acts causally upstream of or within camera-type eye development [mutant phenotype: PMID 22179047]
- B9d1 acts causally upstream of or within in utero embryonic development [mutant phenotype: PMID 22179047]
- B9d1 acts causally upstream of or within neuroepithelial cell differentiation [mutant phenotype: PMID 22179047]
- B9d1 acts causally upstream of or within regulation of protein localization [mutant phenotype: PMID 22179047]
- B9d1 acts causally upstream of or within smoothened signaling pathway [mutant phenotype: PMID 22179047]
- B9d1 acts causally upstream of or within embryonic digit morphogenesis [mutant phenotype: PMID 22179047]
- B9d1 has protein binding; input Mks1 [physical interaction: PMID 22179047]
- B9d1 has protein binding; input Kctd10 [physical interaction: PMID 22179047]
- B9d1 has protein binding; input Tmem231 [physical interaction: PMID 22179047]
- B9d1 has protein binding; input B9d2 [physical interaction: PMID 22179047]
- B9d1 has protein binding; input Tctn2 [physical interaction: PMID 22179047]
- B9d1 has protein binding; input Tmem17 [physical interaction: PMID 22179047]
- B9d1 has protein binding; input Tctn1 [physical interaction: PMID 22179047]
- B9d1 has protein binding; input Cc2d2a [physical interaction: PMID 22179047]
- B9d1 has protein binding; input Ahi1 [physical interaction: PMID 22179047]
Other statements:
- B9d1 (located in membrane) [direct assay: PMID 22179047]
- B9d1 (part of MKS complex) [direct assay: PMID 22179047]